TRAF3 (TNF receptor associated factor 3)
Homo sapiens, CollecTRI2

Regulator class: other regulator or complex
Content: signed links from curated resources and from text mining of abstracts (ExTRI2); counts in brackets are statements of an increase or a decrease

Activated targets (1):
- IL10 (interleukin 10): SIGNOR (2 up, 0 down); PMID 16306937
